# Delta6-protoilludene synthase
EC 4.2.3.135
Class: Lyases > Carbon-oxygen lyases > Acting on phosphates
Systematic name: (2E,6E)-farnesyl-diphosphate diphosphate-lyase (cyclizing, Delta6-protoilludene-forming)
Also called: 6-protoilludene synthase

## Reaction
* (2E,6E)-farnesyl diphosphate = Delta6-protoilludene + diphosphate

## Reactions in KEGG
* trans,trans-Farnesyl diphosphate <=> Delta6-Protoilludene + Diphosphate (R10271)

## Substrates
* (2E,6E)-farnesyl diphosphate

## Products
* Delta6-protoilludene; diphosphate

## Comment
* Isolated from the fungus Armillaria gallica. Delta6-Protoilludene is the first step in the biosynthesis of the melleolides.

## Orthologs
* Delta6-protoilludene synthase (PRO1, K22062)

## History
* EC 4.2.3.135 created 2012

## References
* Engels B et al. Cloning and characterization of an Armillaria gallica cDNA encoding protoilludene synthase, which catalyzes the first committed step in the synthesis of antimicrobial melleolides. J Biol Chem 286:6871-8 (2011) PMID:21148562
